1-O-(alk-1-enyl)-glycero-3-phosphoglycerol
==========================================

SwissLipids class SLM:000508805.
Abbreviation: LPG(P-)
Synonyms: Lysophosphatidylglycerol(P-)
Parent class: Monoalkylglycerophosphoglycerol
Formula: C8H15O8PR
SMILES: C(OCC(COP(OCC(CO)O)(=O)[O-])O)=C*
ChEBI: CHEBI:132534
Subclasses: 1-O-(alk-1Z-enyl)-sn-glycero-3-phospho-(1'-sn-glycerol)
Lipid structures in the class: 16